Organism: Homo sapiens
Source: MitoCarta3.0 (Rath et al. 2021, PMID:33174596)

Members (4):
- CKMT1A: (inner membrane)
- CKMT1B: (inner membrane)
- CKMT2: (inner membrane)
- GATM (glycine amidinotransferase): (matrix)

Mitochondrial pathway: Creatine metabolism
Parent terms: is a Nucleotide metabolism
